Automatic matches of the figure's words to Homo sapiens gene names (unchecked): SETD2, RNF168, MSH6

Caption: Histone methylation-dependent DDR mechanisms. (A) KDM5A-mediated H3K4me3 demethylation is required for the DDR pathway regulated by the ZMYND8-NuRD complex to promote homologous recombination (HR) repair. (B) Trimethylation on H3K36 (H3K36me3) catalyzed by SETD2 provides a binding site for LEDGF and MSH6, which promote HR and mismatch repair (MMR) respectively. (C) Bivalent recognition of H2AK15Ub and H4K20me2 by 53BP1 facilitates non-homologous end-joining (NHEJ) and blocks BRCA1 to limit HR repair.
Paper: Histone Methylation and the DNA Damage Response. Fade Gong, et al. Mutat Res. ;780:37-47. PMC6690396, F3
Pathway figure: Histone methylation-dependent DDR mechanisms
